Reaction: 2 NADH + Diacylglyceryl-N,N,N-trimethylhomoserine (18:2(9Z,12Z)/18:1(9Z)) + O2 = Diacylglyceryl-N,N,N-trimethylhomoserine (18:2(9Z,12Z)/18:2(9Z,12Z)) + 2 NAD(+) + 2 H2O
Not balanced or not checked.
Compounds:
- NADH (MNXM10; chebi:57945), C21H27N7O14P2, charge -2, SMILES NC(=O)C1=CN([C@@H]2O[C@H](COP(=O)([O-])OP(=O)([O-])OC[C@H]3O[C@@H](N4C=NC5=C4N=CN=C5N)[C@H](O)[C@@H]3O)[C@@H](O)[C@H]2O)C=CC1
- Diacylglyceryl-N,N,N-trimethylhomoserine (18:2(9Z,12Z)/18:1(9Z)) (MNXM146380; biggM:dgts1829Z12Z1819Z)
- O2 (MNXM735438; chebi:15379), O2, charge 0, SMILES O=O
- Diacylglyceryl-N,N,N-trimethylhomoserine (18:2(9Z,12Z)/18:2(9Z,12Z)) (MNXM146381; biggM:dgts1829Z12Z1829Z12Z)
- NAD(+) (MNXM8; chebi:57540), C21H26N7O14P2, charge -1, SMILES NC(=O)C1=CC=C[N+]([C@@H]2O[C@H](COP(=O)([O-])OP(=O)([O-])OC[C@H]3O[C@@H](N4C=NC5=C4N=CN=C5N)[C@H](O)[C@@H]3O)[C@@H](O)[C@H]2O)=C1
- H2O (WATER; mnx:WATER), H2O, charge 0, SMILES [H]O[H]

The same reaction in each source database:
- BiGG: 2 H2O H2O + 2 Nicotinamide adenine dinucleotide + Diacylglyceryl-N,N,N-trimethylhomoserine (18:2(9Z,12Z)/18:2(9Z,12Z)) = 2 Nicotinamide adenine dinucleotide - reduced + O2 O2 + Diacylglyceryl-N,N,N-trimethylhomoserine (18:2(9Z,12Z)/18:1(9Z))
- ModelSEED: 2 NADH + O2 + 2 H+ + diacylglyceryl-N,N,N-trimethylhomoserine (18:2(9Z,12Z)/18:1(9Z)) = 2 H2O + 2 NAD + diacylglyceryl-N,N,N-trimethylhomoserine (18:2(9Z,12Z)/18:2(9Z,12Z))

Names: Oleate desaturase (18:2(9Z,12Z)/18:2(9Z,12Z)); oleate desaturase (18:2(9Z,12Z)/18:2(9Z,12Z)); R_DGTSDS1829Z12Z1829Z12Z1

Source identifiers: BiGG DGTSDS1829Z12Z1829Z12Z1, ModelSEED rxn34944
MetaNetX MNXR97341
